Blepharophimosis-mental retardation syndrome
KEGG disease H01795
Also called: Ohdo syndrome
Category: Congenital malformation

Blepharophimosis-mental retardation syndromes (BMRS) include a group of clinically and etiologically heterogeneous conditions, which can occur as isolated features or as part of distinct disorders displaying multiple congenital anomalies. The majority of syndromic patients with blepharophimosis show a variable degree of mental retardation. In 1986, Ohdo et al. delineated a syndrome of blepharophimosis, ptosis, hypoplastic teeth, heart defect, and mental handicap, to which his name was attached. Subsequently, several cases have been reported as Ohdo/Ohdo-like syndrome, widening the spectrum of clinical findings of BMRS, which lately were classified into five subtypes by Verloes et al: (1) del(3p) syndrome; (2) BMRS, Ohdo type; (3) BMRS, SBBYS (Say-Barber/Biesecker/Young-Simpson) type; (4) BMRS, MKB (Maat-Kievit-Brunner) type/ X-linked Ohdo syndrome (OHDOX); (5) BMRS, Verloes type. BMR may also be found in relatively nonspecific developmental anomalies and in unclassified individuals, further widening the etiology of BMR disorders.

## Genes
* (SBBYS) KAT6B (lysine acetyltransferase 6B)
* (OHDOX) MED12 (mediator complex subunit 12)

## Subgroups
* 3p- syndrome
* Young-Simpson syndrome (SBBYS)
* X-linked Ohdo syndrome (OHDOX)

## Classification
* Human diseases in ICD-11 classification > 20 Developmental anomalies > Multiple developmental anomalies or syndromes > LD2F  Syndromes with multiple structural anomalies, without predominant body system involvement

## Cross-references
* ICD-11: LD2F.1Y
* OMIM: 613792 300895

## References
* Verloes A et al. Blepharophimosis-mental retardation (BMR) syndromes: A proposed clinical classification of the so-called Ohdo syndrome, and delineation of two new BMR syndromes, one X-linked and one autosomal recessive. Am J Med Genet A 140:1285-96 (2006) doi:10.1002/ajmg.a.31270
* Dentici ML et al. The difficult nosology of blepharophimosis-mental retardation syndromes: report on two siblings. Am J Med Genet A 155A:459-65 (2011) doi:10.1002/ajmg.a.33642
* Malmgren H et al. Distal 3p deletion syndrome: detailed molecular cytogenetic and clinical characterization of three small distal deletions and review. Am J Med Genet A 143A:2143-9 (2007) doi:10.1002/ajmg.a.31902
* Clayton-Smith J et al. Whole-exome-sequencing identifies mutations in histone acetyltransferase gene KAT6B in individuals with the Say-Barber-Biesecker variant of Ohdo syndrome. Am J Hum Genet 89:675-81 (2011) PMID:22077973 [SBBYS]
* Vulto-van Silfhout AT et al. Mutations in MED12 cause X-linked Ohdo syndrome. Am J Hum Genet 92:401-6 (2013) PMID:23395478 [OHDOX]
